References for The O-antigen Polymerase, WzyE (WzyE) Family (TC 9.B.128)

Kajimura, J., A. Rahman, and P.D. Rick. (2005). Assembly of cyclic enterobacterial common antigen in Escherichia coli K-12. J. Bacteriol. 187: 6917-6927.
Luo, F., X. Sun, Z. Qu, and X. Zhang. (2016). Salmonella typhimurium-induced M1 macrophage polarization is dependent on the bacterial O antigen. World J Microbiol Biotechnol 32: 22.
Marolda, C.L., L.D. Tatar, C. Alaimo, M. Aebi, and M.A. Valvano. (2006). Interplay of the Wzx translocase and the corresponding polymerase and chain length regulator proteins in the translocation and periplasmic assembly of lipopolysaccharide o antigen. J. Bacteriol. 188: 5124-5135.